Gene cluster studied by experiment.
Organism: Escherichia coli
Genome: KY574599.1, 1-11426
Loci: ARO73540.1-ARO73549.1
Evidence: sugar utilization assay, NMR
PMID: 29309918

Genes in order:

ARO73540.1, 1-894 (+)
Wzx, 1336-2424 (+)
ARO73542.1, 2421-3716 (+)
Wzy, 3706-4764 (+)
ARO73544.1, 4798-5478 (+): CAZyme, GT32
ARO73545.1, 5480-6514 (+): CAZyme, GT2_Glycos_transf_2 + GT2
ARO73546.1, 6501-7613 (+)
ARO73547.1, 7606-8520 (+): CAZyme, GT2_Glycos_transf_2 + GT2
ARO73548.1, 8612-10018 (+)
ARO73549.1, 10260-11426 (+)

The entry described above is O-antigen biosynthesis locus of Escherichia coli (PUL0301).